Curated chemical-gene interactions, Comparative Toxicogenomics Database
Organism: organism not stated

Interactions in context:
- the compound binds to and results in decreased activity of HTR2A protein (PMID 12447918)

Compound: 7-methyl-6,7,8,9,14,15-hexahydro-5H-benz(d)indolo(2,3-g)azecine (MeSH C409874)
